2,4-diamino-6-nitrotoluene
Oryzias latipes, Comparative Toxicogenomics Database, MeSH C046358

Effects on cell and tissue processes:
- [bisphenol A affects amine metabolic process] which results in decreased abundance of 2,4-diamino-6-nitrotoluene, in Ovary (PMID 37581432)
